# The Disulfide Bond Oxidoreductase B (DsbB) Family (TC 5.A.2)

Transporter Classification Database family. Class 5: Transmembrane Electron Carriers; subclass 5.A: Transmembrane 2-electron transfer carriers.

In oxidative folding of proteins in the bacterial periplasmic space, disulfide bonds are introduced by the oxidation system and isomerized by the reduction system. These systems utilize the oxidizing and the reducing equivalents of quinone and NADPH, respectively, that are transmitted across the cytoplasmic membrane through integral membrane components DsbB and DsbD (Ito and Inaba, 2008). In both pathways, alternating interactions between a Cys-XX-Cys-containing thioredoxin domains and other regulatory domains lead to the maintenance of oxidized and reduced states of the specific terminal enzymes, DsbA that oxidizes target cysteines and DsbC that reduces an incorrect disulfide to allow its isomerization into the physiological one.

The proteins of the DsbB family transfer electrons across the bacterial cytoplasmic membrane from periplasmic dithiol proteins to quinones in the membrane. The reduced quinones then reduce cytoplasmic electron acceptors such as O2via cytochrome oxidases (cytochrome d and cytochrome o, respectively, in E. coli) as well as nitrate via nitrate reductase and fumarate via fumarate reductase.

The pathway for electron transfer via DsbB is:

reduced proteinperiplasm → DsbAperiplasm → DsbBmembrane → quinonesmembrane reductasemembrane → terminal electron acceptorcytoplasm

DsbB proteins and their homologues are found only in Gram-negative bacteria. The proteins are small (163-266 aas) and exhibit 4 TMSs. The E. coli protein has 4 essential cysteine residues, reversibly forming two disulfide bonds, both on the periplasmic side of the membrane. They occur at position C41/C44 and C104/C130 (Kobayashi et al., 2001). An essential arginyl residue, R48 (Kadokura et al., 2000), is fully conserved in the DsbB homologues. It has been reported that DsbB can function in both electron donation and acceptance with the periplasmic thioredoxin I (Debarbieux and Beckwith, 2000). However, electron transfer to a terminal electron acceptor such as O2 renders the process essentially irreversible. The mechanism of electron transfer involves intramolecular disulfide exchange. Only fully reduced C41-C44 can be reoxidized by ubiquinone (Grauschopf et al., 2003).

In Rhodobacter capsulatus, DsbB, acts as an 'electron conduit' between the hydrophilic metalloid, tellurite (TeO3-2 and the lipid-embedded Q pool. Thus, in habitats contaminated with subinhibitory amounts of TeIV, the metalloid is likely to function for disposal of the excess reducing power in facultative phototrophic bacteria (Borsetti et al., 2007).

The crystal structure of the DsbB-DsbA complex at 3.7 Å resolution reveals four transmembrane helices and one short horizontal helix juxtaposed with Cys130 in the mobile periplasmic loop. Whereas DsbB in the resting state contains a Cys104-Cys130 disulfide, Cys104 in the binary complex is engaged in the intermolecular disulfide bond and captured by the hydrophobic groove of DsbA, resulting in separation from Cys130. This cysteine relocation prevents the backward resolution of the complex and allows Cys130 to approach and activate the disulfide-generating reaction center composed of Cys41, Cys44, Arg48, and ubiquinone. Thus, DsbB is converted by its specific substrate, DsbA, to a superoxidizing enzyme, capable of oxidizing this extremely oxidizing oxidase.

Zhou et al., 2008 described the NMR structure of DsbB, which reoxidizes DsbA, the periplasmic protein disulfide oxidant, using the oxidizing power of membrane-embedded quinones. The structure of an interloop disulfide bond form of DsbB, an intermediate in catalysis, revealed functionally relevant changes induced by these substrates. Dynamics measurements and NMR chemical shifts around the interloop disulfide bond suggest how electron movement from DsbA to quinone through DsbB is regulated and facilitated.

The generalized vectorial electron transfer reaction catalyzed by DsbB is:

2 e- cytoplasm → 2 e- periplasm